Target: MSH5
Organism: Homo sapiens
Identifier: O43196
Protein name: MutS protein homolog 5

Regulation collected from pathway and interaction resources:
- ABL1 (Tyrosine-protein kinase ABL1) acts on MSH5 [HINT, IntAct, Lit-BM-17, REACH, SPIKE, Sparser; PMID 16397227, 19442657, 22401567, 20841568]
- AR (Androgen receptor) regulates transcription of MSH5 [HTRIdb; PMID 20610535]
- E2F4 (Transcription factor E2F4) regulates transcription of MSH5 [ENCODE-proximal, HTRIdb; PMID 17531812]
- Small molecules without a cited paper, each acts on MSH5: 60750 [CancerDrugsDB]
- Binding partners, no direction known: MSH4 [HINT, HPRD, IntAct, Lit-BM-17, SPIKE; PMID 10029069, 12591739, 15489243, 16397227, 22401567, 9787078, 16122992, 16189514]

Intercellular roles and location: extracellular, intracellular, transmembrane